Transcription factor: PAX1 (paired box 1)
Species: Homo sapiens
Database: TRRUST v2
Content: regulatory links found by sentence-based text mining and checked by hand

Targets, direction not stated (1):
- PDGFRA (platelet derived growth factor receptor alpha): PMID 9826722
